A compound

Properties:
  Formula: C24H28O9
  Exact mass: 460.1733
  Mol weight: 460.4737

Classification:
  Phytochemical compounds > Terpenoids > Diterpenoids (C20) > Clerodanes

This compound is 6-Acetylpicropolin.
KEGG compound C09055

Cross-references:
  CAS: 116187-56-5
  PubChem: 11247
  ChEBI: 2169
  3DMET: B02647
  NIKKAJI: J38.485B
